Candidate Homo sapiens genes, from OCR of the figure and alias matching: PPIG, CYP17A1, CYP19A1, CYP20A1, CYP21A2, CYP24A1, CYP39A1, TBXAS1, CYP46A1, CYP51A1, CYP1A1, CYP1A2, CYP1B1, CYP11A1, CYP11B1, CYP11B2, CYP2A13, CYP2A6, CYP2A7, CYP2B6, CYP2C18, CYP2C19, CYP2C8, CYP2C9, CYP2D6, CYP2D7, CYP2E1, CYP2F1, CYP2J2, CYP2R1, CYP2S1, CYP2U1, CYP2W1, CYP26A1, CYP26B1, CYP26C1, CYP27A1, CYP27B1, CYP27C1, CYP3A4, CYP3A43, CYP3A5, CYP3A7, CYP4A11, CYP4A22, CYP4B1, CYP4F11, CYP4F12, CYP4F2, CYP4F22, CYP4F3, CYP4F8, CYP4V2, CYP4X1, CYP4Z1, CYP7A1, CYP7B1, CYP8B1, PTGIS, COX8A, CPOX, COX5A, COX5B, COX6C, COX7C, COX4I1, COX4I2, COX6A1, COX6A2, COX6B1, COX6B2, COX7A1, COX7A2, COX7B, COX7B2, COX8C, LOX, TIMP1

Caption: The metabolic conversation of α-linolenic acid (ALA) to long-chain polyunsaturated fatty acids of n-3 family through series of elongation and desaturation steps in the metabolic pathway; ALA and its metabolites eicosapentaenoic (EPA) and docosahexsaenoic (DHA) are precursors for synthesis of several classes of oxylipins that show anti-inflammatory and/or pro-resolving effects. CYP, cytochrome P450 oxidase; COX, cyclooxidase; LOX, lipooxidase
Paper: Current Insights into the Effects of Dietary α-Linolenic Acid Focusing on Alterations of Polyunsaturated Fatty Acid Profiles in Metabolic Syndrome. Marija Takić, et al. Int J Mol Sci. 2024 May;25(9). PMC11084241, F2
Pathway figure: Current Insights into the Effects of Dietary Alpha-Linolenic Acid Focusing on Alterations of Polyunsaturated Fatty Acid Profiles in Metabolic Syndrome
